OptFlux repository model iCyn731: Biosynthesis of unsaturated fatty acids
Organism: an organism that the file does not name
2 reactions and 2 genes.
The model file names no subsystems; reactions are grouped by the subsystem or pathway that their identifiers have in BiGG, VMH, KEGG or MetaCyc, so a group may be only a fragment of its pathway.

- Acetyl-CoA + (4Z,7Z,10Z,13Z,16Z,19Z)-Docosahexaenoyl-CoA <=> CoA + (6Z,9Z,12Z,15Z,18Z,21Z)-3-Oxotetracosahexa-6,9,12,15,18,21-enoyl-CoA in the cytosol. rxn07727 (EC 2.3.1.16), encoded by Cyan7425_3064 or Cyan7425_4054.
- Acetyl-CoA + (4Z,7Z,10Z,13Z,16Z)-Docosapentaenoyl-CoA <=> CoA + (6Z,9Z,12Z,15Z,18Z)-3-Oxotetracosapenta-6,9,12,15,18-enoyl-CoA in the cytosol. rxn07743 (EC 2.3.1.16), encoded by Cyan7425_3064 or Cyan7425_4054.

Genes: Cyan7425_3064, Cyan7425_4054